Possible Homo sapiens genes, matched automatically to the figure's text: BDNF, APP, GSK3B

Caption: Mechanism of the disease-modifying effect of P021 in AD. The CNTF small-molecule peptide mimetic compound, P021, increases BDNF expression which via the TrkB-PI3K-AKT pathway leads to inhibitory phosphorylation of GSK3β at Ser9 []. GSK3β is major tau kinase and contributes to abnormal hyperphosphorylation of tau at several major sites, and also plays a role in the amyloidogenic processing of APP. P021, via decreasing the GSK3β activity, causes decrease in tau and Aβ pathologies
Paper: Neurotrophic factor small-molecule mimetics mediated neuroregeneration and synaptic repair: emerging therapeutic modality for Alzheimer’s disease. Syed Faraz Kazim, et al. Mol Neurodegener. 2016;11:50. PMC4940708, F8
Pathway figure: Mechanism of the disease-modifying effect of P021 in AD
